MNXR201093: reaction in the MetaNetX namespace

Reaction: L-tryptophyl-[protein] + (2E,6E)-farnesyl diphosphate = diphosphate + (2S,3R)-3-farnesyl-2,3-dihydro-2,N(alpha)-cyclo-L-tryptophyl-[protein]
Not balanced or not checked.

The same reaction in each source database:
- Rhea 68384: L-tryptophyl-[protein] + (2E,6E)-farnesyl diphosphate = (2S,3R)-3-farnesyl-2,3-dihydro-2,N(alpha)-cyclo-L-tryptophyl-[protein] + diphosphate
